thiamine salvage III

1 reaction in ModelSEED biochemistry, ordered through shared intermediates.

1. ATP:thiamine diphosphotransferase (rxn00440): ATP + Thiamin <=> AMP + TPP. EC 2.7.6.2; dG'0 0.8 +/- 0.7 kcal/mol (eQuilibrator)

Classes: Thiamine Diphosphate Biosynthesis; Thiamine Salvage; Thiamine Biosynthesis; Vitamin Biosynthesis; Cofactor, Prosthetic Group, Electron Carrier, and Vitamin Biosynthesis

Contained in: thiamine diphosphate biosynthesis III (Staphylococcus); thiamine diphosphate biosynthesis IV (eukaryotes); thiamine salvage IV (yeast); superpathway of thiamine diphosphate biosynthesis III (eukaryotes)